ARHGAP42 (Rho GTPase activating protein 42)
Homo sapiens, PhosphoSitePlus regulatory sites

Protein type: GAP; GAP, Rac/Rho
UniProt: A6NI28

Modified sites with a known effect (1):
- Y376 phosphorylation: MDGKEPIyTLPAIIS | function: activity, induced; protein conformation | PMID 32331391
